Organism: Homo sapiens

Steps (the source gives no order; links and order are inferred where one step's product is used by another):

Step 1. GGT1, 5 dimers hydrolyse LTC4 to LTD4
The reversible conversion of leukotriene C4 (LTC4) to leukotriene D4 (LTD4) is catalysed by gamma-glutamyl transferases 1 (GGT1) and 5 (GGT5). GGTs are present on the outer surface of plasma membranes and are a heterodimer of a heavy and a light chain. Its action involves the hydrolysis of the gamma-glutamyl peptide bond of glutathione and glutathione conjugates, releasing glutamate. In this example, LTC4 is a glutathione conjugate that is hydrolysed to LTD4 (Anderson et al. 1982, Wickham et al. 2011).
Reaction: H2O + LTC4 -> L-Glu + LTD4
Location: extracellular region
Enzyme or catalyst: GGT1, 5 dimers [plasma membrane], glutathione gamma-glutamate hydrolase (EC 3.4.19.13)
Where:
  LTC4 = leukotriene C4(2-)
  L-Glu = L-glutamate(1-)
  LTD4 = leukotriene D4(1-)
  GGT1, 5 dimers = any of GGT1 dimer, GGT5 dimer
  GGT1 dimer = complex of GGT1(381-569), GGT1(1-380)
  GGT5 dimer = complex of GGT5(388-586), GGT5(1-387)
PMID: 21447318, 6122208
Follows, from another pathway: ABCC1 mediates LTC4 export from the cell
Next: step 2

Step 2. Further cleavage of LTD4 forms LTE4
Another outer surface membrane-bound, homodimeric enzyme, dipeptidase, existing in two forms DPEP1 (Adachi et al. 1989) and DPEP2 (Lee et al. 1983, Raulf et al. 1987), further hydrolyses leukotriene D4 (LTD4) to leukotriene E4 (LTE4), cleaving a glycine residue in the process.
Reaction: H2O + LTD4 -> Gly + LTE4
Location: extracellular region
Enzyme or catalyst: DPEP1,2 dimers [plasma membrane], dipeptidase activity (EC 3.4.13.21, 3.4.13.19, 3.4.13.18)
Where:
  Gly = glycine zwitterion
  LTE4 = leukotriene E4(1-)
  DPEP1,2 dimers = any of DPEP1 dimer, DPEP2 dimer
  DPEP1 dimer = complex of 2 DPEP1, Zn2+
  DPEP2 dimer = complex of Zn2+, 2 DPEP2
PMID: 2768222, 3563417, 6293969

Step 3. LTC4 binds CyslTR1,2
The cysteinyl-leukotrienes (cys-LTs) are potent smooth muscle contractile agents mediating bronchoconstriction. Examples are LTC4, LTD4 and LTE4. There are two human cys-LT receptors, 1 (Lynch KR et al, 1999) and 2 (Heise CE et al, 2000). They mediate their effects via coupling to the G protein alpha q/11 subunit (Sarau HM et al, 1999). However, signalling downstream LTC4-cysLTR binding has been associated with the production of IL4, independent of the GPCR associated heterotrimeric protein Gq (Bandeira Melo et al. 2002).
Reaction: CYSLTR1,CYSLTR2 [plasma membrane] + LTC4 [extracellular region] -> LTC4:CyslTR1,2 [plasma membrane]
Inhibitors (-): GGT1 dimer [plasma membrane]
Where:
  CYSLTR1,CYSLTR2 = any of CYSLTR1, CYSLTR2
  LTC4:CyslTR1,2 = complex of CYSLTR1,CYSLTR2, LTC4
PMID: 10462554, 10851239, 10391245, 12235216

Genes (6): CYSLTR1, CYSLTR2, DPEP1, DPEP2, GGT1, GGT5

Name of the pathway: LTC4-CYSLTR mediated IL4 production
Reactome R-HSA-9664535; GO: negative regulation of inflammatory response to antigenic stimulus (GO:0002862)

Part of: Anti-inflammatory response favouring Leishmania parasite infection

The Leukotriene C4 (LTC4) is a metabolite of arachidonic acid that can be produced intracellularly or extracellularly. LTC4 binds an unidentified, intracellular cysLTR. Signalling downstream LTC4 cysLTR binding has been associated with the production of IL4, independent of the GPCR associated heterotrimeric protein Gq (Bandeira Melo et al. 2002).
PMID: 12235216